# SMAD2-SMAD4-FAST1-TGIF-HDAC1 complex, TGF(beta) induced

Organism: Homo sapiens
Source: CORUM
Cell line: COS-1 cells, TGF(beta)-stimulated
Purification: anti tag coimmunoprecipitation
Reference: PMID 10199400

This complex is only present in TGF(beta)-treated cells. Interaction of TGIF with HDAC1 is necessary for silencing of TGF(beta) transcriptional responses. The orthologous human proteins are used.

Subunits (5):
- HDAC1 (histone deacetylase 1): Histone deacetylase 1
- SMAD2 (SMAD family member 2): Mothers against decapentaplegic homolog 2
- SMAD4 (SMAD family member 4): Mothers against decapentaplegic homolog 4
- FOXH1 (forkhead box H1): Forkhead box protein H1
- TGIF1 (TGFB induced factor homeobox 1): Homeobox protein TGIF1

Functions: DNA binding; nucleus; DNA topological change; transforming growth factor beta receptor signaling pathway; negative regulation of DNA-templated transcription; chromosome organization; response to transforming growth factor beta
